COG8
Organism: Homo sapiens

Complexes listed under this subunit:
COG1-COG8 subcomplex: COG1, COG8 [CORUM, Compleat; PMID 16020545]
Golgi transport complex: COG3, COG8, COG4, COG6 [Compleat; PMID 11703943]
Tetrameric COG subcomplex: COG7, COG8, COG5, COG6 [CORUM, Compleat; PMID 15047703]
COG1-COG8-COG2-COG3-COG4 subcomplex: COG2, COG1, COG3, COG8, COG4 [CORUM, Compleat; PMID 16020545]
COG1-COG8-COG5-COG6-COG7 subcomplex: COG7, COG1, COG8, COG5, COG6 [CORUM, Compleat; PMID 16020545]
COG complex: COG7, COG2, COG1, COG3, COG8, COG4, COG5, COG6 [CORUM, Compleat, ComplexPortal, Havugimana2012, hu.MAP, hu.MAP2; PMID 11980916, 15047703, 16020545, 27066481, 14755292, 31381138]